Protein factors and signaling pathways involved in photosynthetic redox control of plastid transcription
Novel Regulators in Photosynthetic Redox Control of Plant Metabolism and Gene Expression. Karl-Josef Dietz, et al. Plant Physiol. 2011 Apr;155(4):1477-1485. PMC3091116, F5

Protein factors and signaling pathways involved in photosynthetic redox control of plastid transcription. The photosynthetic electron transport chain and its protein complexes are depicted as in . The sketch refers to light conditions which preferentially excite PSII. Under these conditions the PQ pool becomes reduced, hence, activating the thylakoid-bound kinase STN7. This kinase is oppositely regulated at its lumenal side by a reduction signal from the Trx system that is not active under these conditions (). STN7 provides an input signal that presumably is integrated within a subsequent phosphorylation network targeted to the control of the PEP. PEP-associated proteins (PAPs) are given in yellow and described in text. One group of PAPs is mediating the phosphorylation signal, another one appears to integrate a second signal originating from the Trx system. Both signals together contribute to the transcriptional activation of the psaA/B operon (a mixed operon encoding a ribosomal subunit at its end [rps14, given in light pink]). The pathway by which Trx-z is reduced is unknown to date (question mark).

Text mining of the figure suggests these Homo sapiens genes: RPS14, CSK
